A biosynthetic gene cluster
Organism: Pyricularia grisea (NCBI taxon 148305)
Biosynthetic class: NRPS, Type I; PKS
Locus: MK801691.1
Annotation: completeness unknown, quality questionable, entry retired (Duplicate of BGC0001881).

Genes, in cluster order
- pyiA (QCS37511.1): PyiA. predicted role: biosynthetic, additional
- pyiE (QCS37512.1): PyiE
- pyiT (QCS37513.1): PyiT. predicted role: transport
- pyiG (QCS37514.1): PyiG. predicted role: biosynthetic, additional
- pyiC (QCS37515.1): PyiC. predicted role: biosynthetic, additional; domain order PKS_ER
- pyiF (QCS37516.1): PyiF
- pyiD (QCS37517.1): PyiD. predicted role: biosynthetic, additional; domains p450
- pyiR (QCS37518.1): PyiR
- pyiB (QCS37519.1): PyiB
- pyiH (QCS37520.1): PyiH. predicted role: biosynthetic, additional
- pyiS (QCS37521.1): PyiS. predicted role: biosynthetic; domain order PKS_KS(Iterative-KS) - PKS_AT - PKS_DH - cMT - PKS_KR - Condensation_LCL - AMP-binding - PP-binding - TD

References: PMID 31099577

This cluster makes pyrichalasin H (MIBiG BGC0001982).

Compounds
- pyrichalasin H: C31H41NO6, 523.2934 Da; SMILES C[C@H]1C/C=C\[C@H]2[C@@H](C(=C)[C@H]([C@@H]3[C@@]2([C@@H](/C=C\[C@](C1)(C)O)OC(=O)C)C(=O)N[C@H]3CC4=CC=C(C=C4)OC)C)O; database ids pubchem:101588736

See also: BGC0001881